Regulon: TreR regulon
Species: Photorhabdus luminescens subsp. laumondii TTO1
Database: RegPrecise 3
Biological process: Trehalose utilization
Effector: Trehalose-6-phosphate
Regulator family: LacI
Regulator locus tag: plu3289
Regulog: TreR - Enterobacteriales
Regulator type: Transcription factor
Regulation mode: repressor
Size: 2 genes in 1 operons
Method: comparative genomics reconstruction; positions are relative to the first gene's start codon

Regulated operons:
Operon treB-treC
  Site: TTTTGGGAACGTTCCCATGA at -107 (score 6.6)
  treB (plu3288): PTS system, trehalose-specific IIB component (EC 2.7.1.69) / PTS system, trehalose-specific IIC component (EC 2.7.1.69)
  treC (plu3287): Trehalose-6-phosphate hydrolase (EC 3.2.1.93)
